Candidate Homo sapiens genes, from OCR of the figure and alias matching: FURIN, HEY, MMP9, MMP2, CCND1

Caption: Schematic diagram of the Notch pathway. The Notched mono-precursors are furin-cut in Golgi bodies to form mature Notched receptors and transferred to the plasma membrane. The Notch is activated when Notch ligands on adjacent cells combined with them, leading to second and third cut by ADAM and γ-secretes, releasing Notch intracellular domain NICD, which is transferred into the nucleus and combined with CSL to initiate downstream gene expression.
Paper: Targeting Signaling Pathway Networks in Several Malignant Tumors: Progresses and Challenges. Hongdan He, et al. Front Pharmacol. 2021;12:675675. PMC8203325, F3
Pathway figure: Targeting Signaling Pathway Networks in Several Malignant Tumors: Progresses and Challenges
